Pathway figure: Second messengers and membrane trafficking direct and organize growth cone steering
Paper: Second messengers and membrane trafficking direct and organize growth cone steering. Takuro Tojima, et al. Nat Rev Neurosci. 2011 Apr;12(4):191-203. PMC3133775, Figure 2
Candidate Homo sapiens genes, from OCR of the figure and alias matching: TRPC1, DCC, NGF, MAG, SEMA3A, BDNF, TRPC3, TRPC6

Caption: (a) Netrin-1-induced attraction involves Ca2+ influx through transient receptor potential type C1 (TRPC1) and L-type voltage-dependent Ca2+ channels (L-VDCC) and Ca2+-induced Ca2+ release (CICR) from the endoplasmic reticulum (ER) through ryanodine receptors (RyR). Upon netrin-1 binding to the receptor deleted in colorectal cancer (DCC), the peptidyl-prolyl isomerase FK506-binding protein 52 (FKBP52) mediates the isomerization-elicited opening of TRPC1 (). The activated TRPC1 triggers membrane depolarization leading to further Ca2+ entry through L-VDCC (). This Ca2+ entry most likely triggers CICR that causes growth cone attraction. Gating of L-VDCC and RyR requires the activity of the cyclic AMP (cAMP)-protein kinase A (PKA) pathway,. A sufficient cAMP level is maintained possibly by the action of soluble adenylate cyclase (sAC) (), although conflicting results have been reported. The cAMP effector Epac has also been implicated in netrin-1-induced attraction. (b) Netrin-1-induced repulsion is probably mediated by Ca2+ influx through TRPC1 only, because the cyclic GMP (cGMP)-protein kinase G (PKG) pathway inactivates L-VDCC () and RyR (). The DCC-uncoordinated 5 (UNC5) receptor complex, which mediates netrin-1-induced repulsion, has been postulated to stimulate the production of cGMP via the lipid mediator 12-hydroperoxyeicosatetraenoic acid (12-HPETE) (). (c) Nerve growth factor (NGF)-induced attraction involves the receptor tropomyosin-related kinase A (TrkA) and its downstream effector, phospholipase C (PLC) () that catalyzes the production of inositol 1,4,5-trisphosphate (IP3) in the cytosol. NGF also increases cAMP levels via sAC (), facilitating IP3-induced Ca2+ release (IICR) upon IP3 binding to the IP3 receptor (IP3R) (). (d) Myelin-associated glycoprotein (MAG) binds the Nogo-66 receptor complex (NgR complex) and repels growth cones via low-amplitude Ca2+ release from the ER () and potentially Ca2+ influx through TRPC1 (). The TRPC1 may also participate in maintaining ER-stored Ca2+. MAG antagonizes neurotrophin-induced cAMP elevations in postnatal rat neurons under conditions in which MAG inhibits axon growth, suggesting that MAG has a bias toward inhibiting the cAMP pathway during repulsive guidance. (e) Brain-derived neurotrophic factor (BDNF)-induced TrkB-mediated attraction requires IICR together with Ca2+ influx through TRPC3/6, in which TRPC3/6 may participate in store-operated Ca2+ entry for replenishment of the ER with Ca2+ (). BDNF also increases cAMP levels via inhibition of phosphodiesterase 4 (PDE4) (). (f) Semaphorin 3A (Sema3A) binds a complex of neuropilin 1 (Npn1) and plexinA1 (PlexA1) and repels growth cones by elevating cGMP levels via soluble guanylate cyclase (sGC), which in turn triggers Ca2+ influx through cyclic nucleotide-gated channel (CNGC) (). Whether RyR is inactivated downstream of cGMP remains unclear.
